Pathway figure: BCATc modulates crosstalk between the PI3K/Akt and the Ras/ERK pathway regulating proliferation in triple negative breast cancer
Paper: BCATc modulates crosstalk between the PI3K/Akt and the Ras/ERK pathway regulating proliferation in triple negative breast cancer. Mai Ahmed Shafei, et al. Oncotarget. 2020 May 26;11(21):1971-1987. PMC7260123, F9
Candidate Homo sapiens genes, from OCR of the figure and alias matching: IGF1, IRS2, GRB2, MTOR, KEAP1

Caption: Activation of IGF-1R and insulin receptor, mediated by ligand binding of IGF-1 or insulin leads to the subsequent activation of the PI3K/AKT pathways and the Ras/MAPK pathways. Increased expression of BCATc increased levels of IGF-1Rβ, Shc and SOS however MAPK activation was increased with knockdown of BCAT1 suggesting BCATc inhibits MAPK activation. Increased levels of hBCATc increased phosphorylation of Akt and the expression levels of the downstream effector proteins; FOXO3a, and Nrf2 thereby promoting cell proliferation, migration, and evasion of apoptosis in TNBC.
